CCR5: innate immunity interactions
Curated in InnateDB. Organism: Homo sapiens.

CCL2 interacts with CCR5 (physical association). biochemical, PMID 10477718; competition binding, epithelial cell, ovary, PMID 10477718
CCL26 interacts with CCR5 (physical association; CCL26 dna). competition binding, precursor B cell, PMID 15039444
CCL3 interacts with CCR5 (physical association). biochemical, PMID 9468473; experimental interaction detection, PMID 9169459; biochemical, PMID 10477718; biochemical, PMID 9334377; competition binding, fibroblast, kidney, PMID 23765404; competition binding, epithelial cell, ovary, PMID 10477718
CCL3 physically interacts with CCR5 (physical interaction). competition binding, ovary cell line, PMID 10477718; pull down, PMID 11700073
CCL4 interacts with CCR5 (physical association). competition binding, ovary cell line, PMID 10477718; experimental interaction detection, PMID 10498628; biochemical, PMID 9468473; biochemical, PMID 10477718; biochemical, PMID 9334377; competition binding, PMID 16467191; competition binding, epithelial cell, ovary, PMID 12427015
CCR2 interacts with CCR5 (physical association). coimmunoprecipitation, kidney cell line, PMID 11350939; bioluminescence resonance energy transfer, epithelial cell, embryonic kidney cell line, PMID 19758998; bioluminescence resonance energy transfer, epithelial cell, embryonic kidney cell line, PMID 16467191
CCR5 interacts with CCL11 (physical association). biochemical, PMID 10477718; competition binding, epithelial cell, ovary, PMID 10477718
CCR5 interacts with CCL13 (physical association). biochemical, PMID 10477718; competition binding, epithelial cell, ovary, PMID 10477718
CCR5 interacts with CCL16 (physical association). fluorescence technology, PMID 11470772; competition binding, PMID 11470772; unspecified method, PMID 11470772
CCR5 interacts with CCL5 (physical association). affinity chromatography technology, PMID 14637022; experimental interaction detection, PMID 10488147; biochemical, PMID 10477718; biochemical, PMID 9334377; experimental interaction detection, PMID 9207005; competition binding, epithelial cell, ovary, PMID 12213786; competition binding, epithelial cell, ovary, PMID 10477718
CCR5 interacts with CCL7 (physical association). biochemical, PMID 10477718; competition binding, epithelial cell, ovary, PMID 10477718
CCR5 interacts with CCL8 (physical association). biochemical, PMID 9468473; biochemical, PMID 10477718; competition binding, epithelial cell, ovary, PMID 10477718
CCR5 interacts with CEBPB (physical association; CCR5 dna). unspecified method, PMID 11466389; chromatin immunoprecipitation assays, lymphocyte, myeloma cell line, PMID 19717648
CCR5 interacts with CXCR4 (physical association). fluorescent resonance energy transfer, epithelial cell, embryonic kidney cell line, PMID 18923649; bioluminescence resonance energy transfer, epithelial cell, embryonic kidney cell line, PMID 19758998; competition binding, epithelial cell, ovary, PMID 19758998
CCR5 physically associates with CCR5 (physical association). bioluminescence resonance energy transfer, epithelial cell, embryonic kidney cell line, PMID 19758998
CCR5 physically interacts with CCL11 (physical interaction). competition binding, ovary cell line, PMID 10477718
CCR5 physically interacts with CCL13 (physical interaction). competition binding, ovary cell line, PMID 10477718
CCR5 physically interacts with CCL2 (physical interaction). competition binding, ovary cell line, PMID 10477718
CCR5 physically interacts with CCL5 (physical interaction). competition binding, ovary cell line, PMID 10477718; pull down, PMID 11116158; pull down, PMID 11449371; nuclear magnetic resonance, PMID 23480650
CCR5 physically interacts with CCL7 (physical interaction). competition binding, ovary cell line, PMID 10477718
CCR5 physically interacts with CCL8 (physical interaction). competition binding, ovary cell line, PMID 10477718
GATA3 interacts with CCR5 (physical association; CCR5 dna). chromatin immunoprecipitation assay, T-helper 1 cell, peripheral blood, PMID 23232398
STAT5B interacts with CCR5 (physical association). coimmunoprecipitation, kidney cell line, PMID 11350939; affinity chromatography technology, PMID 11350939
TBX21 interacts with CCR5 (physical association; CCR5 dna). chromatin immunoprecipitation assay, T-helper 1 cell, peripheral blood, PMID 23232398